Organism: Homo sapiens

Regulation collected from pathway and interaction resources:
1. AKT1 (RAC-alpha serine/threonine-protein kinase) activates [this gene product] [PhosphoSite, SIGNOR, iPTMnet; PMID 33148467]
2. HSPA1A (Heat shock 70 kDa protein 1A) inhibits [this gene product] [SIGNOR; PMID 33148467]
3. MYCN (N-myc proto-oncogene protein) induces transcription of [this gene product] [HTRI, HTRIdb, DoRothEA confidence D; PMID 16093321]
4. Phosphorylation at Ser392 by AKT1 [PhosphoSite, SIGNOR; PMID 33148467]

Intercellular roles and location: intracellular

Target: ACOT4
Identifier: Q8N9L9
Protein name: Peroxisomal succinyl-coenzyme A thioesterase